Candidate Homo sapiens genes, from OCR of the figure and alias matching: KRAS, HRAS, NRAS, FZD4, NMUR1, LPAR3, LGR6, MRGPRX3, MRGPRX4, GPR151, OXER1, GPRC6A, MRGPRX1, VN1R17P, GPR166P, GRM1, GRM2, GRM3, GRM4, GRM5, GRM6, GRM7, GRM8, CASR, GABBR1, GABBR2, GPR156, GPR158, GPR179, GPRC5A, GPRC5B, GPRC5C, GPRC5D, ZHX2, ARAF, BRAF, RAF1, MAP2K2, MAP2K1, MAPK3, MAPK1

Caption: MAPK/ERK pathway
Paper: Developments in Genetics: Better Management of Ovarian Cancer Patients. Ovidiu-Virgil Maioru, et al. Int J Mol Sci. 2023 Nov;24(21). PMC10647767, F2
Pathway figure: Developments in Genetics: Better Management of Ovarian Cancer Patients
